Regulon: Lysine regulon
Organism: Clostridium botulinum A str. ATCC 3502
Source: RegPrecise 3
Regulator type: RNA regulatory element
Size: 4 genes in 3 operons
Method: comparative genomics reconstruction; positions are relative to the first gene's start codon
Biological process: Lysine biosynthesis
Effector: Lysine
Regulator family: RF00168
Regulog: Lysine - Clostridiaceae

Regulated operons:
Operon lysP
  Element: ACTGAGGTAGAGGTG... at -305 (score 112.4)
  lysP (CBO0250): Lysine-specific permease
Operon lysW
  Element: AAGTAGATAGAGGTG... at -334 (score 123)
  lysW (CBO0421): Predicted lysine transporter, NhaC family
Operon lysC-lysA
  Element: CTACTTATGGAGAGG... at -332 (score 95)
  lysC (CBO3337): Aspartokinase (EC 2.7.2.4)
  lysA (CBO3336): Diaminopimelate decarboxylase (EC 4.1.1.20)
